MNXR196338: anthocyanidin 3-O-glucoside 2'''-O-xylosyltransferase

Reaction: UDP (MNXM1102128) + delphinidin 3-O-beta-D-sambubioside (MNXM1368874) + 2 H(+) (MNXM1) = UDP-alpha-D-xylose (MNXM1363954) + delphinidin 3-O-beta-D-glucoside (MNXM1368204)
Mass and charge balanced.
Compounds:
- UDP (MNXM1102128; chebi:58223), C9H11N2O12P2, charge -3, SMILES O=C1C=CN([C@@H]2O[C@H](COP(=O)([O-])OP(=O)([O-])[O-])[C@@H](O)[C@H]2O)C(=O)N1
- delphinidin 3-O-beta-D-sambubioside (MNXM1368874; metacycM:CPD-18092), C26H27O16, charge -1, SMILES O=C1C=C([O-])C=C2OC(C3=CC(O)=C(O)C(O)=C3)=C(O[C@@H]3O[C@H](CO)[C@@H](O)[C@H](O)[C@H]3O[C@@H]3OC[C@@H](O)[C@H](O)[C@H]3O)C=C12
- H(+) (MNXM1; mnx:PROTON), H, charge 1, SMILES [H+]
- UDP-alpha-D-xylose (MNXM1363954; chebi:57632), C14H20N2O16P2, charge -2, SMILES O=C1C=CN([C@@H]2O[C@H](COP(=O)([O-])OP(=O)([O-])O[C@H]3OC[C@@H](O)[C@H](O)[C@H]3O)[C@@H](O)[C@H]2O)C(=O)N1
- delphinidin 3-O-beta-D-glucoside (MNXM1368204; chebi:144776), C21H20O12, charge 0, SMILES [O-]C1=C2C=C(O[C@@H]3O[C@H](CO)[C@@H](O)[C@H](O)[C@H]3O)C(C3=CC(O)=C(O)C(O)=C3)=[O+]C2=CC(O)=C1
EC numbers: 2.4.2.51 (anthocyanidin 3-O-glucoside 2'''-O-xylosyltransferase)

The same reaction in each source database:
- MetaCyc RXN-16778: delphinidin-3-O-beta-D-glucoside + UDP-alpha-D-xylose => delphinidin 3-O-beta-D-sambubioside + UDP + H+
